Automatic matches of the figure's words to Homo sapiens gene names (unchecked): RGL1, ABI3, RGL2, PIF1, RGL3

Caption: Schematic representation of the GA signaling transduction network. This diagram shows the main parts and how they work together in the GA signaling pathway. Other colored nodes represent GA receptors, co-receptors, downstream transcription factors, and additional regulatory proteins. The network was constructed based on STRING interactions with a confidence score > 0.7, ensuring reliable visualization of functional connectivity
Paper: Genome-Wide Evolution and Stress-Responsive Regulation of 2-Oxoglutarate-Dependent Dioxygenases in Gossypium. Mingjv Zhu, et al. Genes (Basel). 2026 Feb;17(2). PMC12940828, F10
Pathway figure: GA signaling transduction network
